Regulon: MGA2 regulon (part 3 of 3)
Species: Saccharomyces cerevisiae S288c
Database: YEASTRACT+
Systematic name: YIR033W
Product: Mga2p
Targets: 4501 genes: 26 with DNA binding evidence, 4500 with expression evidence, 25 with both
Sign: positive means that the factor raises the gene's expression

URA8, SOD1, ECM27, LIH1, CPA2, STE24, ILM1, JHD2, ATP2, YJR124C, ENT3, VPS70, RSF2, MNS1, NMD5, XPT1, MCM22, TIM8, MET5, IML1, HOM6, HIR3, YJR142W, MGM101, RPS4A,
YJR149W, DAN4, DAL5, YJR154W, AAD10, THI11, MPH3, COS5, COS9, SRY1, DOA1, SAC1, UBA1, STE6, ADD66, EAP1, MNN4, PEX1, SDS22, ACP1, CNB1, HYM1, PXA2, FAT3, ASH1,
COY1, STE3, LST4, ZRT3, TPO5, SNU114, NNK1, MRPL38, KKQ8, YKL165C-A, MCD4, PIR3, YKL162C-A, KDX1, ELF1, RCN1, APE2, RSM22, NNR2, MCR1, DBR1, SDH1, LTV1, MRP8, SDH3,
TGL1, CTK1, MRPL31, CMC1, OCT1, RCI50, SHE2, MYO3, PMU1, PGM1, YPK1, RRN3, SSH4, DGR2, VPH2, SBA1, PRR1, APN1, RAD27, ABF1, KTI12, HAP4, AAT1, GFA1, APE1,
MTC2, CWP1, YJU3, MBR1, BUD2, YKL091C, CAB3, MDH1, YKL076C, AAN1, MUD2, YKL069W, YET1, MNR2, YKL063C, MSN4, NUP120, TMA19, DEF1, SFK1, LPX2, CSE4, ELM1, ANR2, DCW1,
PRI2, PHD1, VPS24, NFU1, PTM1, RGT1, UGP1, TUL1, TTI1, IXR1, TFA1, TCD2, GPX1, PAN3, URA6, SKA1, MAK11, SPT23, SWD2, HCS1, ATP7, PUT3, ARC19, CCE1, CAP1,
DID4, MET14, VPS1, ECM9, RSC4, FOX2, FPT1, PRY2, MIC60, HEL1, YKR018C, IRS4, VPS51, ALY1, DBP7, BCH2, SAP190, SPO14, DID2, CAF4, SPC34, KAE1, SHB17, UIP5, PLN1,
NAP1, FMP46, TRK2, MRS4, DYN1, KTR2, TFA2, LAS1, OAF3, PAM17, CCP1, GPT2, BET3, MET1, DRE2, SIS2, ECM4, HBS1, OMA1, TGL4, PXL1, SRL3, PCK1, SIR1, GEX2,
YLL067C, GTT2, HSU1, YLL056C, YLL054C, AQY2, FRE6, COF1, LDB18, YBT1, RPL8B, SDH2, VPS13, UBI4, PRP19, GRC3, RIX7, IRC19, FRA1, ISA1, HSP104, SSA2, POM33, HIF1, YLL020C,
YEH1, MMM1, ORC3, SFI1, DNM1, SSL1, SSK1, PAM18, RLP24, LOT6, PML1, YEH2, IRC25, IZH3, SED5, ADE16, RAD5, RSC58, YLR036C, PAU23, COX12, YLR046C, FRE8, MLO50, EMA19,
FCF2, IES3, OSW2, SPT8, ERG3, MNL2, FRS1, BMT6, PER33, SPC3, MEF1, XYL2, RGR1, LAM6, FMP25, BOS1, EMP46, SRL2, RAX2, SMC4, GAA1, SUL2, NYV1, IOC2, KIN2,
HRT3, CHA4, ICT1, APC9, LCL2, REX3, YLR108C, HOG1, AVL9, CFT2, TML25, SRN2, YPS1, YPS3, YLR123C, YLR126C, APC2, DCN1, DIP2, ZRT2, CKI1, SLX4, TIS11, RKM5, NHA1,
PUT1, DPH6, ACF2, SPE4, PEP3, GID11, STM1, PCD1, YLR152C, ACS2, MAS1, SHH4, PUS5, SEC10, UPS2, APS1, TAG1, IDP2, RFX1, YLR177W, TFS1, SWI6, EMG1, MDL1, ATG26,
MMR1, PEX13, HCR1, UPS1, NCW2, NMT1, PWP1, NOP56, PBA1, COQ9, MSS51, QRI5, HMX1, HRD3, SEC13, CLB4, TUB4, FRE1, CDC123, CPR6, MSC3, CCC1, RSA3, IFH1, UCC1,
YLR225C, BUR2, ECM22, CDC42, BNA5, TOP3, THI7, VPS34, CSC1, ARV1, GPN3, CDD1, IRC20, SSP120, SYM1, YLR252W, CQD2, HAP1, YLR257W, GSY2, HSP60, LCB5, VPS63, YPT6, NEJ1,
PDR8, DCS1, YCS4, PIG1, MCM5, SMD2, YSH1, RSO55, PUT7, ECI1, NNT1, CTS1, YLR287C, MEC3, COQ11, GCD7, YLR297W, ECM38, EXG1, HRI1, ACO1, STT4, UBC12, IMH1, CDC25,
ATG39, MRPL15, SPH1, CDC3, NKP2, EST2, BUD6, MMS22, SFH1, TMA10, NMA1, CHS5, MID2, RPS25B, NUP2, SGD1, VRP1, YLR345W, KAP95, ORM2, NIT3, LUG1, BUD8, TAL1, ATG33,
RSC2, DCR2, STE11, NMD4, GRX8, MDM30, SSQ1, ARC18, ROM2, VID22, STP3, PSY3, FBP1, SEC61, CTF3, NAM2, SMC6, IKI3, VAC14, REH1, STE23, ART10, ATP10, COX8, VPS33,
AFG2, SKI2, SFP1, DUS4, GAG1, VIP1, PUN1, VPS36, CDC73, YLR419W, URA4, RPN13, DCK1, ATG17, SPP382, TUS1, MAG2, CRN1, ATG23, CNA1, ECM30, CAR2, SEC39, ECM7, NGK1,
VMA6, FMP27, PDP3, NBP1, YLR462W, YLR463C, YLR464W, YLR465C, COS3, YML131W, ERO1, COX14, MSC1, RSC9, ERG13, TUB3, GTR1, NDI1, YML119W, NAB6, YML116W-A, VAN1, COQ5, YML108W, PML39,
URA5, MDM1, NUP188, CUE4, TSL1, RAD10, GIM5, UTP14, PRE8, RPM2, YML090W, UFO1, ALO1, TDA9, DUS1, CFF1, CPR3, BET5, FPR3, TCB3, COG8, DAK1, POB3, ITT1, ERV41,
ORC1, TEM1, OGG1, CMP2, SPC2, CYB2, GAL80, AIM32, RSE1, GSF2, PRP39, CAT2, VPS71, YMD8, CGI121, AMD1, SRC1, RAD52, NDC1, RCF1, USA1, TSA1, YML6, UNG1, OST6,
PSP2, PPZ1, UBX2, ERV25, RAD33, SPT5, YML009W-B, MRPL39, ERG6, YAP1, GIS4, GLO1, YML003W, CDC5, MIX17, MVP1, TAF4, PLB1, ADI1, ANY1, SEC59, ERG5, SOK2, STB4, FMS1,
MAC1, UBC7, MSS1, MRPL3, PEX12, YMR027W, TAP42, FAR8, RSF1, EIS1, ARP9, RCH1, IMP2, MIH1, MSN2, CCS1, ARA2, IOC4, NUP116, YMR052C-A, AAC1, FET3, SAM37, RNA14, ARG7,
RIM9, AEP1, TVP18, ABF2, IRC21, SDD2, PDS5, VPS20, SEC14, NAM7, ADH3, YMR085W, SEG1, PDL32, VBA1, YTA12, YMR090W, NPL6, AIP1, UTP15, CTF13, MTG1, ATP25, YMR099C, MUB1,
SRT1, LAF1, YMR103C, YPK2, PGM2, SPG4, MYO5, HFD1, FOL3, MGR3, ASI1, YMR119W-A, PKR1, EPO1, STO1, SAS2, ECM16, POM152, ERG29, GID8, GAT2, PSO2, RIM11, SIP5, FDO1,
NDE1, LDO45, SWP1, IMP1, NUP53, RIM13, YMR155W, TPP1, AIM36, CVM1, DNF3, INP2, MSS11, PAH1, MME1, MLH1, CEP3, ALD3, ALD2, EAR1, DDR48, YMR173W-A, SIP18, ECM5, MMT1,
FPY1, CTL1, YMR181C, RGM1, SSO2, ADD37, RTP1, HSC82, YMR187C, MRPS17, SGS1, SPG5, MRPL24, YMR196W, VTI1, CIK1, RAD14, TOM40, HFA1, ERG12, YMR209C, MGL2, DML1, EFR3, SCJ1,
SKY1, TRS130, ESC1, ERG8, UBP8, MRE11, MTF1, PEP5, FUS2, TRI1, RNH1, RNA1, BCH1, DFG5, CUS1, YHM2, RPL20A, ZRC1, FAA4, RKR1, GAD1, MLO1, YMR253C, COX7, PET111,
TRM732, TIF11, TPS3, YMR262W, CUE1, YMR265C, RSN1, PPA2, URA10, BUL1, PRM15, GPI12, AEP2, RIT1, YKU70, DSS1, ABZ2, GSR1, LCB1, PRC1, DYN3, YME2, UBP15, SCW10, PSE1,
NIP1, GLC8, TGL3, PRE5, YMR315W, DIA1, YMR316C-B, ADH6, FET4, YMR320W, COS1, SNO2, SNZ2, THI12, RPD3, PEX6, MDJ2, PFA3, LEM3, KRE1, ABH1, ATP11, DAL82, EMW1, SKP2,
ZIM17, MCK1, MRPS18, BXI1, YPT11, RPL18B, TOS6, MON2, MRX6, RIM21, SEC21, CUS2, YNL285W, MRPL10, WSC2, POP3, HCH1, MET2, BOR1, GOR1, TOF1, PIK1, PDR17, POL2, ORC5,
LTO1, ATX1, DSL1, FOL1, GIS2, RTC4, MRPL17, RPA49, CWC25, SUI1, SLA2, ZWF1, LAP3, KEX2, YTP1, YNL234W, BNI4, PDR16, URE2, CNM67, SQS1, ALG9, PPN2, RAP1, PEX17,
VID27, MRX7, YNL208W, RTT106, SPS18, SPS19, PSY2, NNR1, GCR2, YNL198C, WHI3, YNL195C, YNL193W, CHS1, SRP1, UBP10, MRPL19, NPR1, PBR1, MRPL22, TDA7, APC1, PSD1, SKO1, YNL165W,
IBD2, RIA1, CBK1, YGP1, ASI2, PGA1, IGO1, NSG2, CUZ1, YCK2, GIM3, PGA2, ALF1, LSM7, YNL146W, MEP2, THO2, SRV2, YNL134C, KRE33, TOM22, CPT1, NRK1, FAR11, SPC98,
ESBP6, TOM70, NCS2, DCP2, DMA2, YNL115C, RPC19, CYB5, NOP15, YNL108C, YAF9, POL1, AVT4, OCA1, RAS2, YNL095C, APP1, YPT53, YNL092W, RHO2, MKT1, END3, SAL1, PMS1, SWS2,
EOS1, TPM1, NIS1, APJ1, MKS1, MLF3, MSK1, LAT1, FKH2, AQR1, MTQ1, GCD10, NOP2, ARP5, YNL058C, OCA2, VAC7, COX5A, COG5, SFB2, SLM2, LAP2, COG6, YNL040W, BDP1,
GPI15, IDH1, NCE103, SIW14, HHT2, CRZ1, SAM50, SSN8, FAP1, RCM1, ARK1, PBI2, HEF3, YNL011C, PYP1, ASI3, LST8, MRP7, HRB1, PET8, RLP7, DOM34, CIT1, SWM2, ATG3,
CSE2, PRP2, YNR014W, ACC1, TIM23, RCF2, ARE2, YNR021W, SNF12, MPP6, SEC12, BUD17, ZNG1, SSK2, PPG1, ABZ1, SOL1, EGO4, ARC35, ZRG17, MRX15, MVD1, PET494, FPK1, YNR048W,
LYS9, POP2, NOG2, YNR061C, PUL4, YNR066C, DSE4, YNR068C, BSC5, HXT17, AIF1, COS10, AAD15, BDS1, YOL162W, CSS3, ENB1, IMA2, YOL153C, FRE7, GRE2, DCP1, PSF3, NOP8, RIB4,
PPM2, ARG8, RTC1, PFK27, HRT1, ALR1, VPS68, MDH2, TRM13, HRP1, SMF1, RRI2, MSN1, SKM1, MSB4, MDY2, INO4, YOL107W, NDJ1, TPT1, PKH2, SDD3, WRS1, COQ3, HMI1,
RFC4, MPD2, DUF1, MHF1, PHM7, ATG34, ATG19, IRA2, AVO1, BRX1, MDM20, YOL075C, DSC2, SDH5, NBA1, HST1, RTG1, RIB2, INP54, MET22, CRT10, APM4, PRS5, MAM3, GPD2,
ARG1, YOL057W, GPM3, THI20, PSH1, AIM39, DDR2, GAL11, GSH2, RRT8, PSK2, NTG2, NGL1, RPP2A, PRE6, YOL036W, SMC5, MSE1, OPI10, SIL1, YOL029C, YAP7, LAG2, IFM1, DIS3,
TAT2, TLG2, ESC8, CMK2, YOL014W, HRD1, HTZ1, PLB3, RCL1, MDM12, COQ10, CSI2, PFA4, PHO80, RRP6, ALG6, YSP3, UTP23, TSR3, SGT2, SLG1, RTS1, YOR015W, ERP4, YOR019W,
HSP10, SFM1, DDL1, STI1, CRS5, EXO1, AKR2, SHE4, PEP12, CYC2, CKB2, GLO4, CUE5, DBP5, STD1, TMC1, VHS3, SGT1, ASE1, CKA2, YOR062C, CYT1, ALG8, GYP1, NRT1,
CDC21, SKI7, RTS2, BUD21, DIA2, OST3, TCB1, YVC1, VPS21, PTC5, TMA46, ECM3, CMR2, ARF3, RKI1, YOR097C, NUP1, KTR1, RAS1, PIN2, YOR105W, RGS2, INP53, YOR111W, TRS33,
RPO31, RPT5, GCY1, UBP2, IAH1, RGA1, ORT1, YOR131C, VPS17, EFT1, IDH2, SIA1, RUP1, ARP8, LSC1, THI80, MDM32, SPP2, SMP3, MRPL23, RPB2, ATG40, PDR5, SLP1, ISN1,
PUP1, SME1, PNS1, YRR1, GET4, SEY1, SWT1, GLN4, LCB4, YRM1, DCS2, MED4, HEM15, SYC1, SER1, TUF1, MSB1, LIP5, MCA1, BFR1, MRM1, DED1, GEP3, NOC2, PTP2,
NPT1, RPB10, MGM1, STE4, SAS5, AIM41, RFC1, STE13, RCN2, MCT1, DSC3, RPB8, ISU2, HER1, MCP1, WTM1, MKK1, MGE1, DFR1, YOR238W, ABP140, MET7, PUS7, ESA1, DGA1,
APC5, CLP1, SEC63, TRE2, CDC31, HNT3, RPT4, GPN2, DSE3, HRK1, TPO4, MOD5, RIM20, FSH3, PLP2, HUA2, MPD1, SNF2, YPK9, RRS1, TIM18, MBF1, BUD7, CPA1, BIL1,
RRG7, SLY41, SNU66, DGK1, SPS4, FAA1, HSH49, GNT1, PMT3, PRO2, FRT1, MYO2, SNC2, PDR10, SCD5, MIP1, VMA4, MRS2, ALA1, KRE5, YOR338W, RPA190, TYE7, REV1, PYK2,
SOG2, MSC6, GDS1, CIR2, SNX3, HAP5, PDE2, PRT1, PRE10, PIP2, RAD17, MRS6, GPB1, NDD1, ALD4, GDH1, RDR1, FRE3, YOR385W, PHR1, YOR389W, HSP33, YPL278C, YPL277C, SAM4,
PBI1, MDL2, DIP5, KEL3, FUM1, CUB1, APM1, THI21, YPL257W, CLN2, HFI1, ATG41, GYP5, GAL4, YPL247C, RBD2, YPL245W, SRP68, IQG1, HSP82, ENV7, RVB2, VMA11, NSL1, SSO1,
CET1, CHP1, MMT2, FLC1, PCL8, BMS1, CBP3, THI6, LEA1, PUS1, TYW1, PGC1, TPK2, AFT2, ETL1, OXR1, MIY2, POS5, UIP4, RTT10, CTI6, TCO89, PPQ1, CBC2, CUP9,
SPT14, MRPL40, COX10, MEX67, MRX4, MLH3, SVS1, YPL162C, BEM4, CDC60, PET20, AIM44, TGS1, PRM4, KIP2, PEP4, RRD2, PRP46, YPL150W, ATG5, PPT2, PXA1, NOP53, KES1, MKK2,
UME1, GIP3, ISU1, ODC1, COX11, TAF14, HHO1, NAN1, KAP120, SPC29, TFB2, VPS30, MRP51, IDI1, BEM3, CAR1, GDE1, DPC25, SSE1, MSD1, FMP30, ELP4, ATG21, INA17, MGR2,
SEC62, NOG1, SSU1, GLR1, RLM1, YPL088W, YDC1, ELP3, BRO1, SEN54, MOT1, RPS9A, ATP4, GPI2, GCR1, YTA6, YPL071C, MUK1, BTS1, YPL068C, HTC1, RGL1, VPS28, CWC27, ALD6,
MFM1, GRX5, SUR1, LGE1, LEE1, KTR6, OAZ1, ARL3, MNN9, DIG1, ELC1, SSN3, ISM1, PMA2, YFS1, ERG10, SKS1, RMI1, RAD1, ULP1, CTF19, IRC15, SWI1, HST2, CIP1,
MRPS16, RRP12, RET3, RQC2, TFC8, NCR1, LSP1, ULA1, SNF8, HAT1, PDH1, YPR003C, ICL2, HAA1, SUT2, RPA135, MRX21, CMR3, DSS4, MCM4, ATP20, AGC1, SDD4, EAF3, YME1,
CCL1, ATH1, YOP1, APL4, NTO1, HTS1, ARP7, ERV2, TIP41, PUF2, THP3, MSF1, TAH18, ATG11, MAK3, NHP6A, YPR053C, SEC8, YMC1, ARO7, JID1, ROX1, UBA3, ISA2, HOS1,
MED1, LTP1, OPY2, GRS2, MDM36, YPR084W, ASA1, SUA7, SRP54, YPR089W, YPR090W, NVJ2, ASR1, RDS3, SYT1, LEC1, TMH18, MRPL51, SNT309, PRE2, FHL1, COG4, YTH1, RPN7, GLD1,
RPC40, DBF20, MRD1, PIS1, RGC1, HOB2, CLB2, CLB5, THI22, AXL1, CTR1, YLH47, SCD6, NAT3, SPN1, MSS18, CTF4, RRP9, MEP3, KAR3, YPR147C, NCE102, URN1, PIN3, NCA2,
TPO3, TDA6, CUR1, KRE6, GPH1, TIF3, MMS1, RHO1, MRP2, NUT2, JIP5, YPR172W, VPS4, CSA1, BET2, PRP4, AOS1, SEC23, DPM1, GDB1, ATG13, PZF1, MLC2, RPC82, QCR2,
SGE1, ARR1, ARR2, YPR202W, YPR203W, AI1, AI2, AI3, AI4, AI5_ALPHA, AI5_BETA, ATP8, OLI1, VAR1, BDH2, BDH1, CNE1, GPB2, PEX22, ACS1, OAF1, AIM2, GEM1, BOL3, ERV46,
CDC24, CLN3, FUN12, FUN19, POP5, SNC1, MYO4, FRT2, SAW1, DRS2, LTE1, PMT2, CCR4, FUN30, PSK1, TPD3, NTG1, SYN8, DEP1, SWC3, MDM10, SPO7, FUN14, ERP2, SSA1,
EFB1, TFC3, NUP60, ERP1, SWD1, RFA1, SEN34, KIN3, CDC15, PAU7, UIP3, KTD1, DFP2, YAR030C, MST28, OSH1, YAR053W, YAR060C, IMD1, YBL113C, YBL112C, YBL111C, PKC1, SEA4, RTG3,
SFT2, ECM21, ATP1, BRN1, MRX3, ROX3, SCS22, MRP21, AVT5, TEL1, BOI1, CDC27, ALG3, PET112, NUP170, ATG8, AAR2, KTI11, AST1, UBP13, SEF1, PRX1, SKT5, YEL1, SHP1,
PTC3, YBL055C, TOD6, SAS3, SEC17, MOH1, RRT1, EDE1, PSY4, COR1, FUI1, PRE7, ERD2, URA7, MRPL16, APL3, YBL036C, STU1, RIB1, HEK2, SHE1, YBL029C-A, RRN10, NCL1, MCM2,
PIM1, HAP3, RFT1, POP8, PEP1, ACH1, SCT1, LAA2, ALK2, HIR1, PDR3, UTP20, HTA2, HTB2, ECM15, NTH2, COQ1, RCR1, UGA2, DSF2, IPP1, YBR013C, GRX7, MNN2, CPP1,
KAP104, GAL1, POA1, SCO2, OLA1, ETR1, YBR027C, YPK3, CDS1, EDS1, HMT1, PDX3, CSG2, SCO1, CHS2, ATP3, FAT1, CST26, QDR3, TCM62, GIP1, ZTA1, FMP23, REB1, RFS1,
YBR053C, YRO2, PRP6, MRX18, UBP14, TSC3, AKL1, TRM7, YBR062C, CNM1, ECM2, TAT1, YBR071W, HSP26, PFF1, YBR075W, SLM4, SEC18, SPT7, TEC1, YBR085C-A, IST2, RFC5, POL30, KHA1,
TOK1, SRS2, GWT1, ARG3, EXO70, ALY2, IML2, ARP4, SCP160, NET1, SMC3, JEM1, ARG2, YJL070C, YJL068C, MPM1, DLS1, NUP82, BNA3, BIT61, IKS1, ZAP1, LOG1, TIM54, PEP8,
TDH1, IRC8, MTR4, UBX6, AIM22, GYP6, MHP1, NUP192, SNX4, TAD2, KAR2, BET4, MAD2, SDC25, CSH1, LYS20, YEL076C, YEL076C-A, YER053C-A, LYS21, GIP2, HXT12

Microarray analysis - WT vs TF Deletion (indirect evidence; Kelley 2009, PMID 19503593). Strain BY4741. Condition: Single colony overnight growth in 10 mL of YPD at 30°C resuspended in 100 mL of YPD media at an OD600 of 0.1 and placed in an orbital shaker at 30°C. Transcription factor gene deletion. Genes positively regulated (62):
HMLALPHA2, RBP95, MATALPHA2, YCR087C-A, HMRA2, HMRA1, YDL196W, YDL023C, DAD4, MOR1, IZH1, PAU2, ANP1, SBH2, YFL068W, YFL067W, CDC26, ADE57, EDC1, CGR1, YHR049C-A, CUP1-1, CUP1-2, CRP1, YIL165C,
AIM20, FAF1, TIR3, RPL39, RBH1, NNF1, LOT5, SRP21, RRP14, TOF2, YLL059C, PAU17, FYV7, NDL1, DIF1, YML053C, YOX1, TAF11, YMR013W-A, YMR046W-A, RPL15B, CLN1, ATM1, ATG4, MFA2,
NAF1, YNL028W, IZH4, LDS2, RPB11, YOR053W, LEO1, RPS30B, SMX3, FUS3, YHC3, HCA4

Microarray analysis - WT vs TF Deletion (indirect evidence; Kelley 2009, PMID 19503593). Strain BY4741. Condition: Single colony overnight growth in 10 mL of YPD at 30°C resuspended in 100 mL of YPD media at an OD600 of 0.1 and placed in an orbital shaker at 30°C. Yeast cells grown to OD600 0.6 and treated with 0.1 mM H2O2 for 45 minutes. Transcription factor gene deletion. Genes positively regulated (55):
HMLALPHA2, MATALPHA2, HMRA2, HMRA1, YDL023C, YDR034C-A, DAD4, MOR1, PAU2, ANP1, PET122, YER187W, YFL068W, YFL067W, CDC26, ADE57, EDC1, KIP3, CGR1, MTE1, YHR049C-A, CRP1, RPN10, TIM44, RPL39,
RBH1, FAR1, GRR1, NNF1, YKL225W, SRP21, RRP14, YLL059C, CDC45, PDC5, NDL1, YLR363W-A, TAF8, YOX1, YMR013W-A, YMR046W-A, RPL15B, CLN1, ATM1, TRF5, ATG4, MFA2, YNL028W, MED7, IZH4,
RPS30B, ACM1, FUS3, YBR012C, YHC3

Microarray analysis - WT vs TF Deletion (indirect evidence; Reimand 2010, PMID 20385592). Strain BY4741; S288C; R1158. Condition: Standard YPD conditions Dataset ewxtracted from The Longhorn Array Database (LAD). Transcription factor gene deletion. Genes positively regulated (589):
YBR089W, PHO3, PHO5, SND3, MAK5, RTC2, AMN1, RPS6B, GDT1, RPS9B, RPL21A, PGI1, YBR220C, HIS7, ARO4, DUT1, TSC10, SSH1, CTP1, CHA1, KRR1, PMP1, RPS14A, ELO2, YCR043C,
YCR049C, ARE1, YCR050C, PWP2, YCR087C-A, YDL241W, SSB1, YDL228C, NOP6, TRM8, GGC1, GLT1, RPL35B, RPP1B, RPS16B, RPL13A, RPP1A, RPL31A, UBC9, RPS29B, SLC1, TSC13, RPL4B, EMC10, RPS13,
RLI1, YDR094W, VBA4, TRM1, CCW22, SWI5, HTB1, HTA1, LYS4, MSW1, YDR274C, PHM6, SUR2, GPI8, YDR341C, TRP4, RPP2B, ATO3, HPT1, RRP17, YDR417C, RPL12B, TIF35, RPS17B, RPS18A,
GUK1, NHX1, RPL27B, PHO8, IZH1, RPL12A, GDA1, UTR2, VMA3, SNU13, PMP2, NTF2, GCD11, SMB1, ARB1, HIS1, FCY2, RPL34A, FCY21, RNR1, VTC1, ALD5, PRS2, RPS8B, KAP123,
TMN3, RPL23B, RPS26B, FTR1, RPL22B, STE2, VTC2, RPL2A, RPL29, IRC7, ZRT1, VRG4, RPL1B, RPS2, NSA1, RPL28, YGL102C, RPL7A, OLE1, ERV14, YGL039W, AGA2, RPL24A, RPL30, GET1,
KAP122, ERG4, LEU1, EFM5, VMA7, THG1, YGR026W, RPS25A, RPL26B, BUD9, ADE6, VHT1, YGR079W, RPL11B, TPC1, VOA1, RPS23A, PPT1, RPL24B, NSR1, YGR160W, SER2, RPS0A, YHB1, TNA1,
PXR1, ZUO1, EFM1, RPL8A, YHL017W, RPS20, PRS3, LAG1, RPL14B, RPL27A, ARD1, YHR020W, THR1, VMA16, NOP10, GAR1, FUR1, NSG1, SPL2, RPL42B, DSE2, RPC10, SKG6, NMD3, SVP26,
NVJ1, RPS4B, MNL1, BAT1, YHR214W-A, PHO12, IMD2, AIM20, RPL40A, RPL16A, QDR2, RPI1, RHO3, POR2, ICE2, RPS24B, RPL34B, MMF1, CBR1, RPL2B, TIR3, BET1, YVH1, MGA2, ACO2,
PHO90, ELO1, YJL193W, RPS14B, RPS22A, BUD19, MNN11, RPL17B, RPA34, RPS21B, LCB3, LSM1, ALB1, PHO86, PHS1, VTC4, SYS1, OST1, AVT1, YJR015W, ILV3, RPL43B, TDA4, ILM1, RPS5,
YJR124C, PMT4, RPS4A, HMS2, BAT2, LOT5, PRS1, RPL17A, RPS27A, SRP102, SHE2, OAC1, YPF1, UTP11, TEF4, PSG1, TMA19, YKL030W, MAE1, MRT4, LAC1, RPL14A, AUR1, RPC37, RPS21A,
MTD1, RPF2, RPL40B, RPL8B, GPI13, DRS1, PAM18, MEU1, POM34, YEH2, RPL15A, YLR036C, RPS0B, MLO50, SPT8, MNL2, SHM2, RPL22A, BUD28, SND2, RFU1, RPL10, YLR076C, EMP70, ALT1,
YLR112W, ZRT2, SPE4, STM1, RPS31, DPH5, CBF5, RPL37A, EMG1, PWP1, NOP56, YLR198C, TUB4, RSA3, ECM22, RPS28B, SEC22, NNT1, CTS1, RPS30A, EXG1, ACO1, RPL38, RPS25B, RPP0,
RPL26A, DIC1, ILV5, ADE13, RPS22B, ELO3, RPS29A, DUS3, DUS4, RPL31B, UTP21, INA1, IMD3, CNA1, TSR2, RPS1A, ECM7, RPL6B, FPR4, SST2, PDP3, GAB1, PGA3, PHO84, YML119W,
ATR1, URA5, GIM5, UTP14, RPL6A, RPS1B, IMD4, SUR7, RPS18B, RPS17A, APT1, OST6, YML018C, GIS4, YPT7, CDC5, AIM34, PLB2, CCS1, ERB1, FET3, ADH3, UTP15, ASC1, YMR119W-A,
ADE17, RPL15B, PKR1, DLT1, POM152, RRB1, JLP2, RPL13B, FDO1, TIF34, EAR1, GCV2, RPL36A, PFK2, YMR209C, EFR3, GAS3, GUA1, FMP42, RRP5, RPS10B, RNA1, TAF9, RNT1, YHM2,
RPL20A, ZRC1, FAA4, TRM732, TIF11, SCS7, HAS1, YMR290W-A, GOT1, LIP1, ADE4, GAS1, PSE1, UPA2, ELP6, FET4, YMR321C, EGT2, YNL303W, RPS19B, RPL18B, TOS6, GIS2, RPA49, CRS1,
SUI1, KEX2, ADE12, SSB2, IPI3, RPS3, NOP13, YNL174W, RPL42A, YCK2, RPC31, YNL146W, AAH1, KRE33, NCS2, RPS7B, TCB2, NIS1, IMP4, RPL16B, FKH2, RPL9B, SUN4, NOP2, YNL058C,
YNL057W, YNL046W, HHF2, EFM6, RPC34, NRM1, URK1, PHO91, YNR021W, MRPL50, CPR8, COQ2, YNR042W, AGA1, TRM112, ESF2, HOL1, YNR065C, DSE4, BSC6, PFK27, RPL25, RPS19A, RPL18A, MCH4,
YOL118C, ITR2, IZH4, WRS1, YPQ1, BRX1, SPE2, NOP12, RPS15, RPP2A, GAS5, IZH2, UTP23, SLG1, ERP4, HIR2, WHI2, IRC23, DBP5, ETT1, RPL3, MSA1, ALG8, SGO1, ATX2,
RKI1, RPS7A, RPS30B, SER1, HIS3, YOR203W, RPB10, STE4, RPB8, YOR225W, ISU2, WTM2, RPL33B, TMA16, DSE3, VPH1, YOR277C, PLP2, YOR283W, RPS10A, RRS1, SLY41, YOR309C, NOP58, RPL20B,
GNT1, RPA43, YOR342C, VTS1, RPS12, MRS6, ATF1, FEX1, FEX2, SAM3, SAM4, ACM1, DIM1, KEL3, YAH1, YPL251W, RPL36B, CIN2, YPL238C, NEW1, RPL1A, PUS1, NIP7, ETL1, RPL7B,
YPL197C, RTC6, TRE1, AIM44, POC4, RPL33A, YPL142C, RPL5, HHO1, TFB2, IDI1, SYH1, SSU1, RPS6A, ELP3, RPS9A, RPL21B, TIM50, KTR6, MNN9, EGD1, VTC3, SWI1, SUT2, RPA135,
YPR027C, GLN1, TIF5, RPL43A, YPR044C, TFB4, FCY1, SPE3, YPR071W, ECM1, GCV3, FUN26, EFB1, ADE1, KIN3, YAR068W, PHO11, YAR075W, RPL32, RPL23A, YBL083C, YBL077W, RPS8A, YBL070C, HEK2,
YBL028C, RPL19B, LSM2, HTA2, HTB2, HHF1, HHT1, YBR012C, TIP1, YBR075W, RPL19A, MTR4, YBR219C, YLL044W

Microarray analysis - WT vs TF Deletion (indirect evidence; Reimand 2010, PMID 20385592). Strain BY4741; S288C; R1158. Condition: Standard YPD conditions Dataset ewxtracted from The Longhorn Array Database (LAD). Transcription factor gene deletion. Genes negatively regulated (506):
RXT2, MMS4, YBR099C, FES1, YBR116C, TKL2, TPS1, AGP2, YBR137W, ATG42, ARA1, SSE2, NPL4, EHT1, YBR178W, DER1, LDH1, SDS24, OM14, YBR232C, PBP2, SAF1, YBR287W, PAU24, POF1,
MGR1, PDI1, YCL041C, YCL042W, GLK1, GRX1, AGP1, CIT2, SOL2, ABP1, DLD1, RPN5, STF1, YDL124W, TMA17, MRX9, YDL023C, GPD1, GPM2, YDL011C, NTH1, CPP3, TPS2, SED1, GIS1,
SAC6, YDR154C, STB3, HSP42, YDR209C, CPP2, AHA1, YDR222W, YDR230W, CHL4, SWA2, UBX5, GGA1, YPR1, IAT4, DFM1, TSA2, SAM2, GRX2, PRB1, PXP1, UBC8, GLC3, EDC2, KRE29,
GLN3, GPP2, RGI1, YER079W, SSA4, GDI1, MAG1, DDI1, UBP5, SPI1, SNZ3, OTU1, LAM5, AGX1, MDJ1, HSP12, IES1, YPI1, CMK1, GSY1, IGD1, ULI1, MET10, RPN12, STR3,
TOS3, MPT5, CUP2, ARI1, SOH1, VPS73, PYC1, PRM8, PNC1, STF2, UGA1, MSP1, GSC2, UFD1, FMP48, MUP1, CTT1, CLD1, SHY1, MEP1, YGR122W, YGR127W, LSB1, YGR137W, VPS62,
BTN2, THI4, ECL1, MTR3, RTS3, CRH1, RTA1, YGR237C, MPC3, LSC2, SOL4, RIE1, COQ6, GND2, HUA1, ERV29, COS8, RIM101, AIM17, YSC84, PUT2, DOG1, PCL5, RTC3, HXT5,
PAL2, GRE3, UBA4, YHR112C, APE4, SPS100, YAP1801, ATG7, ERG9, AIM46, CRG1, YIL174W, UBP7, GUT2, VPR1, OM45, YIL108W, PFK26, XBP1, BCY1, MPH1, EGH1, IRC24, HYR1, CPS1,
ERG20, TPK1, FMP33, HSP150, FBP26, INO1, ROQ1, IRC9, PRM10, RRN7, YJL017W, YJR020W, BNA1, ECM27, LIH1, MET5, DAN4, THI11, PAU16, KDX1, RCN1, NNR2, MCR1, MRP8, SSH4,
YKL123W, GFA1, APE1, YJU3, YKL091C, MUD2, LHS1, YET1, MNR2, YKL036C, UGP1, GPX1, DID4, MET14, FPT1, YKR012C, PRY2, YPT52, FMP46, YSR3, KTR2, ECM4, HSU1, UBI4, FRA1,
HSP104, KNS1, ADE16, XYL2, SUL2, ICT1, LCL2, REX3, SRN2, YPS1, YPS3, CKI1, TIS11, PUT1, GID11, YLR156W, YLR161W, IDP2, YLR177W, TFS1, NCW2, HMX1, HRD3, CPR6, YLR217W,
MSC3, YLR225C, BNA5, YLR232W, RCK2, SYM1, YLR252W, GSY2, LCB5, BOP2, DCS1, SEC72, ECM38, ATG39, TMA10, VRP1, YLR345W, ORM2, LUG1, ATG33, STE11, SSQ1, NAM2, PUN1, VPS36,
ATG17, CRN1, NBP1, YML131W, ERO1, MSC1, NDI1, NGL3, TSL1, DAK1, SMA2, CMP2, CYB2, USA1, TSA1, TRM12, GLO1, YMR007W, PLB1, ADI1, FMS1, MAC1, MSS1, YMR027W, RCH1,
IMP2, MIH1, YET2, ARA2, STV1, YMR090W, AIP1, SNZ1, PGM2, SPG4, HFD1, RIM11, SIP5, YMR141C, CVM1, ALD3, ALD2, DDR48, YMR173W-A, ADD37, SPG5, YMR196W, SCJ1, ORA1, GAD1,
HOR7, TDA1, PRC1, YME2, UBP15, YMR315W, YMR316C-A, SNZ2, THI12, BXI1, CAF120, MET2, YNL276C, GOR1, ZWF1, LAP3, YNL234W, YNL208W, NNR1, YNL195C, CHS1, YGP1, IGO1, NSG2, YNL134C,
YNL115C, RAS2, APP1, YPT53, YNL092W, MLF3, SFB2, LAP2, YIP3, YNL043C, NCE103, PBI2, IDP3, SIS1, CIT1, ATO2, ATG3, CSE2, ARE2, ABZ1, SOL1, ARC35, MNT4, YNR068C, YOL163W,
YOL162W, IMA2, HXT11, GRE2, YOL150C, RRI2, HAL9, DUF1, PHM7, ATG19, THI20, DDR2, RRT8, LDS2, OPI10, SIL1, TOS7, HRD1, PLB3, DNL4, AHC1, STI1, SHE4, PEP12, GLO4,
YOR041C, TMC1, VHS3, YOR062C, CYT1, VPS5, ECM3, PEX27, BFR1, PTP2, NPT1, AIM41, STE13, RCN2, HER1, DFR1, ABP140, CLP1, OSW1, RPT4, TPO4, RIM20, RDL1, MPD1, YOR289W,
BUD7, YOR300W, YOR302W, CPA1, FAA1, KRE5, YOR338W, TYE7, PYK2, PUT4, PRE10, ALD4, CUB1, YPL247C, HSP82, FAS2, GRE1, FMP40, FLC1, PGC1, TPK2, ATG29, PET20, PRM4, PEP4,
YPL150W, ATG5, ODC1, RNY1, CAR1, SEC62, YPL088W, YDC1, ALD6, SUR1, LGE1, LEE1, OAZ1, CTF19, LSP1, ULA1, CSR2, TIP41, PIN3, GPH1, BDH2, FLC2, AIM2, FUN19, SNC1,
FRT2, FUN14, SSA1, ROX3, AAR2, PRX1, YEL1, ERD2, RIB1, UGA2, GRX7, CPP1, ETR1, REG2, RFS1, YBR053C, MRX18, NRG2, YJL067W, MPM1, IKS1, PEP8, UBX6, KAR2, IMP21,
YIL171W, HXT12, YOR343W-A, YBL101W-A, YDR261W-A, YFL013W-A
